One subsystem of Imam2013 - Metabolic network in Rhodobacter sphaeroides (iRsp1140) (BioModels MODEL1304240000), a genome-scale metabolic model of Cereibacter sphaeroides: 9 reactions and 9 genes.

- Chorismate → 4-Hydroxybenzoate + Pyruvate in the cytosol. RXN1409, encoded by ?.
- all-trans-Octaprenyldiphosphate + 4-Hydroxybenzoate → 3-Octaprenyl-4-hydroxybenzoate + Diphosphate in the cytosol. 4-hydroxybenzoate polyprenyltransferase, encoded by RSP_1008.
- 3-Octaprenyl-4-hydroxybenzoate + H → 2-Octaprenylphenol + CO2 in the cytosol. 3-octaprenyl-4hydroxybenzoate decarboxylase/carboxy-lyase, encoded by RSP_0467 and RSP_0468.
- 2-Octaprenylphenol + Oxygen + NADPH + H → 2-Octaprenyl-6-hydroxyphenol + NADP + H2O in the cytosol. 2-octaprenylphenol hydroxylase, encoded by RSP_1337.
- 2-Octaprenyl-6-hydroxyphenol + S-Adenosyl-L-methionine ⇌ 2-Octaprenyl-6-methoxyphenol + S-Adenosyl-L-homocysteine in the cytosol. 3-demethylubiquinone-9 3-methyltransferase, encoded by RSP_1175.
- 2-Octaprenyl-6-methoxy-1,4-benzoquinone + S-Adenosyl-L-methionine ⇌ 2-Octaprenyl-3-methyl-6-methoxy-1,4-benzoquinone + S-Adenosyl-L-homocysteine in the cytosol. 2-octaprenyl-6-methoxy-1,4-benzoquinone methylase / demethylmenaquinone methyltransferase, encoded by RSP_1338.
- 2-Octaprenyl-3-methyl-5-hydroxy-6-methoxy-1,4-benzoquinone + S-Adenosyl-L-methionine ⇌ Ubiquinone + S-Adenosyl-L-homocysteine in the cytosol. 3-demethylubiquinone-9 3-methyltransferase, encoded by RSP_1175.
- 2-Octaprenyl-3-methyl-6-methoxy-1,4-benzoquinone + Oxygen + NADPH + H → 2-Octaprenyl-3-methyl-5-hydroxy-6-methoxy-1,4-benzoquinone + NADP + H2O in the cytosol. 2-octaprenyl-3-methyl-6-methoxy-1,4-benzoquinol hydroxylase / 2-octaprenyl-6-methoxyphenol hydroxylase, encoded by RSP_1869 or RSP_1492.
- 2-Octaprenyl-6-methoxyphenol + Oxygen + NADPH → 2-Octaprenyl-6-methoxy-1,4-benzoquinone + NADP + H2O + H in the cytosol. 2-octaprenyl-3-methyl-6-methoxy-1,4-benzoquinol hydroxylase / 2-octaprenyl-6-methoxyphenol hydroxylase, encoded by RSP_1869 or RSP_1492.

Genes: RSP_1337, RSP_1008, RSP_0467, RSP_0468, RSP_1175, RSP_1869, RSP_1492, RSP_1338, ?

Subsystem: Ubiquinone and other terpenoid-quinone biosynthesis